Ackr3 (MGI:MGI:109562)
Organism: Mus musculus
Type: Gene Ontology causal activity model

Annotated activities:
- Ackr3 acts causally upstream of or within positive regulation of ERK1 and ERK2 cascade (occurs in fibroblast) [PMID 22956548]
- Ackr3 acts causally upstream of or within negative regulation of cell population proliferation (occurs in fibroblast) [PMID 22956548]